MEA1: innate immunity interactions
Curated in InnateDB. Organism: Homo sapiens.

MEA1 interacts with AP2B1 (physical association). pull down, T cell, embryonic kidney cell line, PMID 16189514; affinity chromatography technology, PMID 16189514